KEGG insulin signaling pathway identified by WebGestalt from the bta-miR-486 target gene list
An integrative transcriptome analysis indicates regulatory mRNA-miRNA networks for residual feed intake in Nelore cattle. Priscila S. N. De Oliveira, et al. Sci Rep. 2018;8:17072. PMC6244318, F1

KEGG insulin signaling pathway identified by WebGestalt from the bta-miR-486 target gene list. Boxes with red labeling indicates target genes for the DE miRNA, while boxes with black labeling are not targeted genes. Solid lines mean direct interaction and dashed lines an indirect interaction between genes.

Candidate Homo sapiens genes, from OCR of the figure and alias matching: FAS, FOXO1, INSR, INS, TSC2, BAD, EIF4E, GRB2
